L-glutamate and L-glutamine biosynthesis

Source: MetaCyc pathway diagram

Identifier: PWY-5505

Processes:
1. glu + NADP+ + H2O <=> NADPH + 2-oxoglutarate + H+ + ammonium
   catalysed by: glutamate dehydrogenase 1 (NADP-dependent); glutamate dehydrogenase 2 (NADP-dependent); GdhA (inhibited by L-homoserine, gln, D-glt); glutamate synthase (GltB, GltD); GdhB (inhibited by succinate, hydroxylamine, NADP+, glu); Gdh (inhibited by PLP, N-ethylmaleimide)
2. glu + NAD(P)+ + H2O <=> ammonium + 2-oxoglutarate + H+ + NAD(P)H
   catalysed by: glutamate dehydrogenase; GDH; Gdh; GDH (inhibited by GTP); glutamate dehydrogenase (inhibited by ammonia, citrate, oxaloacetate)
3. H+ + 2-oxoglutarate + gln + NADH => 2 glu + NAD+
   catalysed by: YDL171C; GOGAT (needs or is activated by a flavin) (inhibited by oxaloacetate, glu, NAD+, asn, asp)
4. 2 a reduced ferredoxin [iron-sulfur] cluster + gln + 2 H+ + 2-oxoglutarate => 2 glu + 2 an oxidized ferredoxin [iron-sulfur] cluster
   catalysed by: glutamate synthase (ferredoxin-dependent) [chloroplast]; GlsF; glutamate synthase (ferredoxin-dependent)
5. NADP+ + 2 glu => gln + 2-oxoglutarate + H+ + NADPH
   catalysed by: GltA; glutamate synthase (GltD, GltB) (needs or is activated by FAD, FMN) (inhibited by 6-diazo-5-oxonorleucine, met); glutamate synthase (GltB, GltA) (needs or is activated by FAD, FMN) (inhibited by NADP+, Mg2+, Mn2+, L-methionine sulfone, Ca2+, met)
6. ammonium + ATP + glu => phosphate + gln + H+ + ADP
   catalysed by: glutamine synthetase; glutamine synthetase, type II; GlnA; glutamine synthetase, type II (octamer); glutamine synthetase, type IV; GlnA (needs or is activated by Mn2+) (inhibited by AMP, L-phosphinothricin, his, gly, ser, D-glucosamine 6-phosphate, D,L-cyclohexanephosphinothricin, ala, γ-methylphosphinothricin, CTP, D,L- γ-hydroxyphosphinothricin, L-methionine-D,L-sulphoximine, trp, carbamoyl phosphate, D,L-α-methylphosphinothricin, 2-amino-3-(phosphomethylphosphinyl)propanoate); GluN; GlnT; GlnN; GS1; glutamine synthetase, type II (tetramer)
